Ortholog: Enterobacteria phage tail tube terminator protein
KEGG ortholog K26968
Symbol: U

[Pathways]
Virion - Bacteriophage lambda (map03258)

[Functional classification]
KEGG Orthology (KO) > Brite Hierarchies > Viral protein families > Viral proteins
Viral proteins > dsDNA viruses (phages) > Escherichia phage

[References]
Katsura I. Mechanism of length determination in bacteriophage lambda tails. Adv Biophys 26:1-18 (1990) PMID:2150582
